Relations of Homo sapiens CDK12 in HumanCyc, through Pathway Commons
The pairs below are inferred automatically from reactions and complexes. Any citations are for those, not for the pair itself.

CDK12 catalyses a step that follows the step catalysed by OGA [PMID 11788610].